Regulon: NAC101 regulon
Species: Arabidopsis thaliana
Database: PlantRegMap
Regulator gene: AT5G62380, NAC-domain protein 101

Targets (1):
- NAC010 (AT1G28470), NAC domain containing protein 10: FunTFBS, literature, motif, motif_CE, motif_DGF (seedling)
